Porphyrin and chlorophyll metabolism in Plasmodium falciparum 3D7
Subsystem of iAM_Pf480, a genome-scale metabolic model of Plasmodium falciparum 3D7. It holds 8 reactions and 5 genes.
The model file names no subsystems; reactions are grouped by the subsystem or pathway that their identifiers have in BiGG, VMH, KEGG or MetaCyc, so a group may be only a fragment of its pathway.

- Farnesyl diphosphate + H2O + Protoheme => Heme O + Diphosphate in the mitochondria. Heme O synthase  mitochondrial (EC 2.5.1.-), encoded by COX10 [PF3D7_0519300].
- Heme O + NADH + O2 => H2O + Heme A + NAD+ in the mitochondria. Heme O monooxygenase  mitochondrial, encoded by COX15 [PF3D7_1435000].
- 2 5-Amino-4-oxopentanoate => 2 H2O + H+ + Porphobilinogen in the chloroplast. Porphobilinogen synthase (EC 4.2.1.24), encoded by PF3D7_1440200.
- H2O + 4 Porphobilinogen => Hydroxymethylbilane + 4 Ammonium in the chloroplast. Porphobilinogen deaminase (EC 2.5.1.61, 4.3.1.8), encoded by PBGD [PF3D7_1209600].
- Hydroxymethylbilane => H2O + Uroporphyrinogen I in the chloroplast. Uroporphyrinogen I synthase, no gene assigned.
- 4 H+ + Uroporphyrinogen I => 4 CO2 + Coproporphyrinogen I in the chloroplast. Uroporphyrinogen decarboxylase (uroporphyrinogen I) (EC 4.1.1.37), encoded by UROD [PF3D7_0607300].
- Hydroxymethylbilane => H2O + Uroporphyrinogen III in the chloroplast. Uroporphyrinogen III synthase (EC 4.2.1.75), encoded by PBGD [PF3D7_1209600].
- 4 H+ + Uroporphyrinogen III => 4 CO2 + Coproporphyrinogen III in the chloroplast. Uroporphyrinogen decarboxylase (uroporphyrinogen III) (EC 4.1.1.37), encoded by UROD [PF3D7_0607300].

Genes: COX15, COX10, PBGD, UROD, PF3D7_1440200